A biochemical reaction

[Equation]
L-Galactono-1,4-lactone + 4 Ferricytochrome c <=> Dehydroascorbate + 4 Ferrocytochrome c + 4 H+

[Compounds]
H+ (C00080, H)
Ferricytochrome c (C00125, C42H44FeN8O8S2R4)
Ferrocytochrome c (C00126, C42H44FeN8O8S2R4)
L-Galactono-1,4-lactone (C01115, C6H10O6)
Dehydroascorbate (C05422, C6H6O6)

This reaction is L-galactono-1,4-lactone:ferricytochrome-c oxidoreductase.
KEGG reaction R12144

[Enzymes]
L-galactonolactone dehydrogenase (EC 1.3.2.3)

[Comment]
two-step reaction (see R00640+R07679)
